Candidate Homo sapiens genes, from OCR of the figure and alias matching: MTOR, DUSP22, PTPRT, PTPRD

Caption: Schematic representation of STAT3 activation and its pathways. STAT3 is activated when IL-6 binds the IL-6 receptor, which triggers the recruitment of a gp130 homodimer and JAK, followed by a series of phosphorylations, leading to activation of STAT. Activated STAT dimers translocate to the nucleus, bind to specific DNA elements and induce the transcription of STAT target genes. Phosphorylated JAK also leads to activation of the RAS/RAF/MEK/ERK and PI3K/AKT pathways. The negative regulators of the pathway include SHP1, SOCS, PTPNs, DUSP22, PTPRT, PTPRD and PIAS. JAK/STAT signaling can also be attenuated by secretion of soluble IL-6R (sIL-6R), which binds extracellular IL-6.
Paper: JAK/STAT of all trades: linking inflammation with cancer development, tumor progression and therapy resistance. Hatem E Sabaawy, et al. Carcinogenesis. 2021 Dec;42(12):1411-1419. PMC8727737, F2
Pathway figure: JAK/STAT of all trades: linking inflammation with cancer development, tumor progression and therapy resistance
